DUMP biosynthesis in Yersinia pseudotuberculosis serotype O:1b (strain IP 31758)

Class: Pyrimidine metabolism

Sub-pathway: dUMP from dCTP (dUTP route)
Step 1 of 2: dCTP deaminase, gene dcd (YpsIP31758_2452), UniProt A7FJJ3, EC 3.5.4.13
  dCTP + H2O + H(+) = dUTP + NH4(+) [RHEA:22680]
  Function: Catalyzes the deamination of dCTP to dUTP.
  Evidence for the pathway: by sequence model
Step 2 of 2: Deoxyuridine 5'-triphosphate nucleotidohydrolase, gene dut (YpsIP31758_0059), UniProt A7FCT2, EC 3.6.1.23
  dUTP + H2O = dUMP + diphosphate + H(+) [RHEA:10248]
  Cofactors: Mg(2+)
  Evidence for the pathway: by sequence model
